Isopentenyl diphosphate biosynthesis via mevalonate pathway in Archaeoglobus fulgidus (strain ATCC 49558 / DSM 4304 / JCM 9628 / NBRC 100126 / VC-16)

Class: Isoprenoid biosynthesis

Member: Phosphomevalonate dehydratase small subunit, gene AF_0055, UniProt O30181, EC 4.2.1.182
  (R)-5-phosphomevalonate => (2E)-3-methyl-5-phosphooxypent-2-enoate + H2O [RHEA:78975]
  Function: Component of a hydro-lyase that catalyzes the dehydration of mevalonate 5-phosphate (MVA5P) to form trans-anhydromevalonate 5-phosphate (tAHMP). Involved in the archaeal mevalonate (MVA) pathway, which provides fundamental precursors for isoprenoid biosynthesis, such as isopentenyl diphosphate (IPP) and dimethylallyl diphosphate (DMAPP).
  Evidence for the pathway: by sequence model
Member: Anhydromevalonate phosphate decarboxylase, gene AF_1643, UniProt O28630, EC 4.1.1.126
  (2E)-3-methyl-5-phosphooxypent-2-enoate + H(+) => isopentenyl phosphate + CO2 [RHEA:78971]
  Cofactors: prenylated FMN, Mn(2+)
  Evidence for the pathway: by similarity

Sub-pathway: isopentenyl diphosphate from (R)-mevalonate
Step 1 of 3: Mevalonate kinase, gene mvk (AF_2289), UniProt O27995, EC 2.7.1.36
  (R)-mevalonate + ATP = (R)-5-phosphomevalonate + ADP + H(+) [RHEA:17065]
  Cofactors: Mg(2+)
  Location: Cytoplasm
  Evidence for the pathway: by sequence model
